NXF1 (nuclear RNA export factor 1)
Signalling relations curated in SPIKE. Organism: Homo sapiens.

- Interacts with: NUP214 (IP) [PMID 10668806, 16713569]; NXF5 (IP) [PMID 16713569]; U2AF1 (IP) [PMID 16713569]; UBQLN4 (IP) [PMID 16713569]; NUP98 (IP) [PMID 10668806, 16713569]; RAE1 [PMID 10668806]; EIF4A3 (Y2H) [PMID 17145710]; DHX9 (IP) [PMID 10924507, 16713569]; HNRNPUL1 [PMID 10668806]; NUP153 (IP) [PMID 10668806, 16713569]; FBP1 (IP) [PMID 16713569]; ALYREF (IP) [PMID 16713569]; NXT1 (IP) [PMID 11583626, 16713569]; PYCR3 (IP) [PMID 16713569]; NXT2 (IP) [PMID 16713569]; TNPO1 (IP) [PMID 10668806, 16713569]; UPF3A (IP) [PMID 16713569]; NUP62 [PMID 10668806]; SRRM1 (IP) [PMID 16713569]; MAGOH (IP) [PMID 16713569]; TNPO2 (IP) [PMID 16713569]; SRSF7 (Y2H) [PMID 17036044, 17145710]; SRSF1 (Y2H) [PMID 17145710]; SRSF3 [PMID 17036044]